ZNF146: innate immunity interactions
Curated in InnateDB. Organism: Homo sapiens.

ZNF146 interacts with EGR1 (physical association; ZNF146 dna). chromatin immunoprecipitation assay, prostate cancer cell line, PMID 19032775
ZPBP2 interacts with ZNF146 (physical association). anti tag coimmunoprecipitation, epithelial cell, embryonic kidney cell line, PMID 26186194